Data on one enzyme class from the literature (BRENDA) (part 4 of 4)
Reaction: 4-Chlorophenylacetonitrile + 2 H2O = 4-chlorophenylacetate + NH3
Substrates and products in Alcaligenes faecalis MTCC 12629: 4-aminoyphenylacetonitrile + H2O -> ? + NH3 [Thakur 2018]; 4-hydroxyphenylacetonitrile + H2O -> 4-hydroxyphenylacetic acid + NH3 [Thakur 2018]; mandelonitrile + H2O -> mandelic acid + NH3 [Thakur 2018]; phenylacetonitrile + 2 H2O -> phenylacetate + NH3 [Thakur 2018]
Substrates and products in Sinapis alba: 4-hydroxyphenylacetonitrile + H2O -> 4-hydroxyphenylacetate + NH3 (best substrate) [Agerbirk 2008]; 4-methoxyphenylacetonitrile + H2O -> 4-methoxyphenylacetate + NH3 (81% of the activity with 4-hydroxyphenylacetonitrile) [Agerbirk 2008]; enzyme requires an oxygen atom in para-position of the substrate. Indole-3-acetonitrile, arylcyanides, and arylpropionitriles are poor substrates [Agerbirk 2008]
Substrates and products in Pseudomonas syringae pv. syringae / Pseudomonas syringae pv. syringae B728a: indole-3-acetonitrile + H2O -> indole-3-acetic acid + NH3 [Howden 2009]; phenylpropionitrile + 2 H2O -> phenylpropionic acid + NH3 [Howden 2009]
Substrates and products in Neurospora crassa DSM 1257: (R,S)-2-phenylpropionitrile + 2 H2O -> 2-phenylpropionic acid + NH3 (the enzyme exhibits a low degree of enantioselectivity toward this substrate (e.e. 35% for the (R)-acid at 35% conversion)) [Petrickova 2012b]; (R,S)-mandelonitrile + 3 H2O -> mandelic acid + mandelamide + NH3 (the end product of (R,S)-mandelonitrile transformation at pH 5.0 consists of 40% mandelamide (relative to the total amount of products formed). It is observed that the production of mandelamide is delayed compared to the production of mandelic acid) [Petrickova 2012b]
Natural substrates and products in Pseudomonas putida MTCC 5110: mandelonitrile + 2 H2O -> (R)-mandelic acid + NH3 (racemic, enzyme hydrolizes the cyanide functionality to the corresponding carboxylic acid under ambient conditions) [Banerjee 2008]

Enzyme: EC 3.5.5.5: Arylacetonitrilase.
Protein in Alcaligenes faecalis MTCC 12629: studied in [Thakur 2018]
Protein in Sinapis alba: studied in [Agerbirk 2008]
Protein in Pseudomonas syringae pv. syringae / Pseudomonas syringae pv. syringae B728a: studied in [Howden 2009]
Protein in Neurospora crassa DSM 1257: B23G1.100 (V5IPE4) [Petrickova 2012b]
Protein in Pseudomonas putida MTCC 5110: B0LAW4 [Banerjee 2008]
Protein in no activity in no activity in Pseudomonas syringae pv. tomato: strain DC3000 [Howden 2009]

References:
[Banerjee 2008] Banerjee, A.; Dubey, S.; Kaul, P.; Barse, B.; Piotrowski, M.; Banerjee, U.C. enantioselective nitrilase from Pseudomonas putida: cloning, heterologous expression, and bioreactor studies (2008), Mol. Biotechnol., 41, 35-41.
[Agerbirk 2008] Agerbirk, N.; Warwick, S.I.; Hansen, P.R.; Olsen, C.E. Sinapis phylogeny and evolution of glucosinolates and specific nitrile degrading enzymes (2008), Phytochemistry, 69, 2937-2949.
[Howden 2009] Howden, A.J.; Rico, A.; Mentlak, T.; Miguet, L.; Preston, G.M. Pseudomonas syringae pv. syringae B728a hydrolyses indole-3-acetonitrile to the plant hormone indole-3-acetic acid (2009), Mol. Plant Pathol., 10, 857-865.
[Petrickova 2012b] Petrickova, A.; Sosedov, O.; Baum, S.; Stolz, A.; Martinkova, L. Influence of point mutations near the active site on the catalytic properties of fungal arylacetonitrilases from Aspergillus niger and Neurospora crassa (2012), J. Mol. Catal. B, 77, 74-80.
[Thakur 2018] Thakur, N.; Kumar, V.; Thakur, S.; Sharma, N.; Sheeta, S.; Bhalla, T. Biotransformation of 4-hydroxyphenylacetonitrile to 4-hydroxyphenylacetic acid using whole cell arylacetonitrilase of Alcaligenes faecalis MTCC 12629 (2018), Proc. Biochem., 73, 117-123 .